UDP-N-acetyl-alpha-D-glucosamine biosynthesis in Clostridium kluyveri (strain ATCC 8527 / DSM 555 / NBRC 12016 / NCIMB 10680 / K1)

Class: Nucleotide-sugar biosynthesis

Sub-pathway: N-acetyl-alpha-D-glucosamine 1-phosphate from alpha-D-glucosamine 6-phosphate (route II)
Step 2 of 2: Bifunctional protein GlmU, gene glmU (CKL_0146), UniProt A5N4I5, EC 2.7.7.23, 2.3.1.157
  alpha-D-glucosamine 1-phosphate + acetyl-CoA = N-acetyl-alpha-D-glucosamine 1-phosphate + CoA + H(+) [RHEA:13725]
  N-acetyl-alpha-D-glucosamine 1-phosphate + UTP + H(+) = UDP-N-acetyl-alpha-D-glucosamine + diphosphate [RHEA:13509]
  Cofactors: Mg(2+)
  Location: Cytoplasm
  Evidence for the pathway: by sequence model

Sub-pathway: UDP-N-acetyl-alpha-D-glucosamine from N-acetyl-alpha-D-glucosamine 1-phosphate
Step 1 of 1: Bifunctional protein GlmU, gene glmU (CKL_0146), UniProt A5N4I5, EC 2.7.7.23, 2.3.1.157
  alpha-D-glucosamine 1-phosphate + acetyl-CoA = N-acetyl-alpha-D-glucosamine 1-phosphate + CoA + H(+) [RHEA:13725]
  N-acetyl-alpha-D-glucosamine 1-phosphate + UTP + H(+) = UDP-N-acetyl-alpha-D-glucosamine + diphosphate [RHEA:13509]
  Cofactors: Mg(2+)
  Location: Cytoplasm
  Function: Catalyzes the last two sequential reactions in the de novo biosynthetic pathway for UDP-N-acetylglucosamine (UDP-GlcNAc). The C-terminal domain catalyzes the transfer of acetyl group from acetyl coenzyme A to glucosamine-1-phosphate (GlcN-1-P) to produce N-acetylglucosamine-1-phosphate (GlcNAc-1-P), which is converted into UDP-GlcNAc by the transfer of uridine 5-monophosphate (from uridine 5-triphosphate), a reaction catalyzed by the N-terminal domain.
  Evidence for the pathway: by sequence model
